RUNX3
Type: protein
Organism: Homo sapiens
Identifier: Q13761
Protein name: Runt-related transcription factor 3

Targets:
- RUNX3 down-regulates NOTCH1 by binding. PMID 19800882
- RUNX3 increases the expression of CAPN10 by transcriptional regulation (indirect). PMID 17956589
- RUNX3 increases the expression of CASP2 by transcriptional regulation (indirect). PMID 17956589
- RUNX3 increases the expression of DNASE1 by transcriptional regulation (indirect). PMID 17956589
- RUNX3 increases the expression of ELANE by transcriptional regulation (indirect). PMID 14594802
- RUNX3 increases the expression of FADD by transcriptional regulation (indirect). PMID 17956589
- RUNX3 increases the expression of ING1 by transcriptional regulation (indirect). PMID 17956589
- RUNX3 increases the expression of ING4 by transcriptional regulation (indirect). PMID 17956589
- RUNX3 increases the expression of TRAF6 by transcriptional regulation (indirect). PMID 17956589
- RUNX3 represses the expression of CFLAR by transcriptional regulation (indirect). PMID 17956589
- RUNX3 represses the expression of CHUK by transcriptional regulation (indirect). PMID 17956589
- RUNX3 represses the expression of HSPD1 by transcriptional regulation (indirect). PMID 17956589
- RUNX3 represses the expression of IKBKB by transcriptional regulation (indirect). PMID 17956589
- RUNX3 represses the expression of PEA15 by transcriptional regulation (indirect). PMID 17956589
- RUNX3 represses the expression of TIAL1 by transcriptional regulation (indirect). PMID 17956589
- RUNX3 represses the expression of TXN2 by transcriptional regulation (indirect). PMID 17956589